One subsystem of OptFlux repository model iCM925, a genome-scale metabolic model of an organism that the file does not name: 2 reactions and 2 genes.

reaction | equation | compartment | EC | gene rule | PMID
Aspartate 1-decarboxylase | asp-L + h -> ala-B + co2 | cytoplasm | 4.1.1.11, 4.1.1.15 | Cbei_2608 | -
Pantothenate synthase | ala-B + atp + pant-R -> amp + h + pnto-R + ppi | cytoplasm | 6.3.2.1 | Cbei_2609 | -

Genes: Cbei_2608, Cbei_2609

Subsystem: Pantothenate and CoA biosynthesis /// beta-Alanine metabolism